Organism: Mus musculus

Receptors in cell-cell communication lists:
Phex (Phosphate-regulating neutral endopeptidase PHEX): listed by Baccin 2020, Cain 2020, ConnectomeDB2025, LIANA mouse consensus, OmniPath ligrecextra, Skelly 2018; inferred from the human pair; other ligand; curators' verdict: not expressed; PMID 15664000

Ligand: Mepe
Protein name: Matrix extracellular phosphoglycoprotein